YTHDF2 (Homo sapiens): relations recorded in Comparative Toxicogenomics Database
This database curates links between chemicals and genes. Its gene-to-gene pairs are inferred by rule, often only because both genes are linked to the same chemical, so the cited papers may not show a direct effect.

YTHDF2 changes the state of TP53 [PMID 34998823].
YTHDF2 controls expression of H2AX [PMID 34998823].
YTHDF2 controls production of N(6)-methyladenosine [PMID 28104805].
YTHDF2 has its expression controlled by INS [PMID 28628672]; MIR145.
YTHDF2 has its state changed by FTO [PMID 34213887]; METTL3 [PMID 34213887, 35971034]; MIR145 [PMID 28104805, 34213887].
YTHDF2 is affected by 2,3,7,8-tetrachlorodibenzodioxine [PMID 21570461, 22574217]; 3-isobutyl-1-methyl-7H-xanthine [PMID 28628672]; 4,4'-sulfonyldiphenol [PMID 31601247]; 4-phenylbutyric acid [PMID 14583596]; Arsenic [PMID 35363433]; FR900359 [PMID 37730182]; N(6)-methyladenosine; benzo[a]pyrene [PMID 27901495, 33278487]; benzo[a]pyrene diol epoxide I [PMID 19150397]; bisphenol A [PMID 28628672, 31601247, 37567409]; caffeine [PMID 35688186]; copper(II) sulfate [PMID 19549813]; dexamethasone [PMID 28628672]; fulvestrant [PMID 31601247]; fumonisin B1 [PMID 33496827]; indometacin [PMID 16984733, 28201806, 28628672]; ivermectin [PMID 32959892]; lead(0) [PMID 28903495]; methotrexate [PMID 17400583]; ozone [PMID 35430440]; ribonucleotide; trichostatin A [PMID 28542535].